Category: Nuclear membrane;Plasma membrane
Organism: Homo sapiens
Source: HPA subcellular, additional location

Members (3):
- FADS2, RIF1, TTC12